Tes: innate immunity interactions
Curated in InnateDB. Organism: Mus musculus.

Stat4 interacts with Tes (transcriptional regulation; Tes dna). chromatin immunoprecipitation array, CD4-positive helper T cell, PMID 19710469